Organism: Bacteroides thetaiotaomicron VPI-5482
EC: 5.4.2.11
Specific function: Catalyzes the interconversion of 2-phosphoglycerate and 3-phosphoglycerate.
Domains: PGAM (PF00300)

Pathways
Biosynthesis of amino acids (map01230); Biosynthesis of secondary metabolites (map01110); Carbon metabolism (map01200); Glycine, serine and threonine metabolism (map00260); glycolysis; Glycolysis / Gluconeogenesis (map00010); Methane metabolism (map00680); Microbial metabolism in diverse environments (map01120)

Gene Ontology
Biological process: gluconeogenesis; glycolysis
Molecular function: 2,3-bisphosphoglycerate-dependent phosphoglycerate mutase activity

References
PMID 12663928

Protein: 2,3-bisphosphoglycerate-dependent phosphoglycerate mutase 2 (gene GPMA2, UniProt Q8A765, HMDBP13261); also called BPG-dependent PGAM 2, PGAM 2, Phosphoglyceromutase 2, dPGM 2